2-amino-3-methylimidazo(4,5-f)quinoline
Danio rerio, Comparative Toxicogenomics Database, MeSH C029216

2-amino-3-methylimidazo(4,5-f)quinoline results in increased expression of mRNA:
- fosab, ifng1r, il10, il12a, il1b, il6, jun, mapk1, mapk10, mapk14a, mapk14b, mapk3, mapk9, myd88, nfkb2, nfkbiaa, nfkbiab, rela, ticam1, tnfa (PMID 34563632)

2-amino-3-methylimidazo(4,5-f)quinoline results in increased expression of protein:
- gpt, il12a, il1b, il6, tnfa (PMID 34563632)

2-amino-3-methylimidazo(4,5-f)quinoline results in decreased expression of mRNA:
- cat, gpx1a, sod1, sod2 (PMID 34563632)

2-amino-3-methylimidazo(4,5-f)quinoline results in increased phosphorylation of protein:
- mapk1, mapk3, mapk8b, rela (PMID 34563632)

2-amino-3-methylimidazo(4,5-f)quinoline results in decreased activity of protein:
- cat (PMID 34563632)

Effects on cell and tissue processes:
- 2-amino-3-methylimidazo(4,5-f)quinoline results in increased detection of oxidative stress, in Liver (PMID 34563632)
- [2-amino-3-methylimidazo(4,5-f)quinoline results in increased detection of oxidative stress] which results in decreased abundance of Glutathione, in Liver (PMID 34563632)
- [2-amino-3-methylimidazo(4,5-f)quinoline results in increased detection of oxidative stress] which results in increased abundance of Malondialdehyde, in Liver (PMID 34563632)
- [2-amino-3-methylimidazo(4,5-f)quinoline results in increased detection of oxidative stress] which results in increased abundance of Reactive Oxygen Species, in Liver (PMID 34563632)
- 2-amino-3-methylimidazo(4,5-f)quinoline results in decreased glutathione peroxidase activity, in Liver (PMID 34563632)
- 2-amino-3-methylimidazo(4,5-f)quinoline results in decreased glutathione transferase activity, in Liver (PMID 34563632)
- 2-amino-3-methylimidazo(4,5-f)quinoline results in increased inflammatory response, in Liver (PMID 34563632)
- [2-amino-3-methylimidazo(4,5-f)quinoline results in increased inflammatory response] which results in increased abundance of Nitric Oxide, in Liver (PMID 34563632)
- [2-amino-3-methylimidazo(4,5-f)quinoline results in increased inflammatory response] which results in increased expression of IFNG1R mRNA, in Liver (PMID 34563632)
- [2-amino-3-methylimidazo(4,5-f)quinoline results in increased inflammatory response] which results in increased expression of IL10 mRNA, in Liver (PMID 34563632)
- [2-amino-3-methylimidazo(4,5-f)quinoline results in increased inflammatory response] which results in increased expression of IL12A mRNA, in Liver (PMID 34563632)
- [2-amino-3-methylimidazo(4,5-f)quinoline results in increased inflammatory response] which results in increased expression of IL12A protein, in Liver (PMID 34563632)
- [2-amino-3-methylimidazo(4,5-f)quinoline results in increased inflammatory response] which results in increased expression of IL1B mRNA, in Liver (PMID 34563632)
- [2-amino-3-methylimidazo(4,5-f)quinoline results in increased inflammatory response] which results in increased expression of IL1B protein, in Liver (PMID 34563632)
- [2-amino-3-methylimidazo(4,5-f)quinoline results in increased inflammatory response] which results in increased expression of IL6 mRNA, in Liver (PMID 34563632)
- [2-amino-3-methylimidazo(4,5-f)quinoline results in increased inflammatory response] which results in increased expression of IL6 protein, in Liver (PMID 34563632)
- [2-amino-3-methylimidazo(4,5-f)quinoline results in increased inflammatory response] which results in increased expression of TNFA mRNA, in Liver (PMID 34563632)
- [2-amino-3-methylimidazo(4,5-f)quinoline results in increased inflammatory response] which results in increased expression of TNFA protein, in Liver (PMID 34563632)
- 2-amino-3-methylimidazo(4,5-f)quinoline results in increased leukocyte migration involved in inflammatory response, in Liver (PMID 34563632)
- 2-amino-3-methylimidazo(4,5-f)quinoline affects lipid metabolic process, in Liver (PMID 34563632)
- [2-amino-3-methylimidazo(4,5-f)quinoline affects lipid metabolic process] which results in decreased abundance of Cholesterol, HDL, in Liver (PMID 34563632)
- [2-amino-3-methylimidazo(4,5-f)quinoline affects lipid metabolic process] which results in increased abundance of Cholesterol, in Liver (PMID 34563632)
- [2-amino-3-methylimidazo(4,5-f)quinoline affects lipid metabolic process] which results in increased abundance of Cholesterol, LDL, in Liver (PMID 34563632)
- [2-amino-3-methylimidazo(4,5-f)quinoline affects lipid metabolic process] which results in increased abundance of Triglycerides, in Liver (PMID 34563632)
- 2-amino-3-methylimidazo(4,5-f)quinoline results in increased nitric-oxide synthase activity, in Liver (PMID 34563632)
- 2-amino-3-methylimidazo(4,5-f)quinoline results in decreased superoxide dismutase activity, in Liver (PMID 34563632)
